MNXR135366: reaction in the MetaNetX namespace

Reaction: SO2 (MNXM21798) + pyruvate (MNXM23) = 3-sulfinopyruvate (MNXM2484)
Not balanced or not checked.
Compounds:
- SO2 (MNXM21798; seedM:cpd12733)
- pyruvate (MNXM23; chebi:15361), C3H3O3, charge -1, SMILES CC(=O)C(=O)[O-]
- 3-sulfinopyruvate (MNXM2484; chebi:140699), C3H2O5S, charge -2, SMILES O=C([O-])C(=O)CS(=O)[O-]

The same reaction in each source database:
- ModelSEED rxn06801: 3-Sulfinopyruvate = Pyruvate + SO2
